Isoflurane (part 1 of 2)
Rattus norvegicus, Comparative Toxicogenomics Database, MeSH D007530

Isoflurane results in decreased expression of mRNA:
- Apaf1, Arc, Bad, Bak1, Bax, Bcl2a1, Bcl2l11, Bcl2l2, Bid, Birc3, Birc5, Blk, Casp12, Casp14, Casp3, Casp4, Casp9, Cd27, Cd40, Cd40lg, Cd70, Chek1, Cidea, Dffa, Fadd, Faslg, Hrk, Ltbr, Mcl1, Mdm2, Naip6, Pycard, Tank, Tnfrsf10b, Tnfrsf11a, Tnfrsf1a, Tnfrsf4, Tnfrsf8, Tnfsf10, Tnfsf12, Tnfsf13, Tnfsf14, Tnfsf4, Tnfsf9, Tp53, Traf2, Traf3, Xiap (PMID 16978161)
- Ccl2, Cxcl1, Cxcl10, Cxcl2, Icam1, Tnf (PMID 15564938)
- Hmox1, Nfe2l2 (PMID 36027947)
- Mir212 (PMID 36263453)
- Mir7-1 (PMID 35164634)
- Oip5-as1 (PMID 36000339)

Isoflurane results in increased expression of mRNA:
- Bnip3, Casp2, Casp7, Chek2, Tnfrsf11b (PMID 16978161)
- Cxcl2, Il1b, Tnf (PMID 10422944)
- Itgae, Obp3, Slc13a3 (PMID 28717108)
- Fos, Jun (PMID 10781476)
- Crnde (PMID 36263453)
- Meg3 (PMID 35164634)
- Mir140 (PMID 32062618)
- Mir186 (PMID 36000339)
- Mir191 (PMID 33586613)
- Mir204 (PMID 33878909)
- Ptgs2 (PMID 21615343)

Isoflurane results in increased expression of protein:
- Bax, Capn1, Capn2 (PMID 29289695)
- Il1b, Tnf (PMID 28084090)
- Casp3 (PMID 19352168)
- Grin2b (PMID 31672664)
- Il6 (PMID 33878909)
- Nos2 (PMID 18708911)

Isoflurane results in decreased expression of protein:
- Dlg4, Igf1 (PMID 25597859)
- Epb41l1, Slc12a5 (PMID 31672664)
- Nfe2l2, Sod1 (PMID 36027947)
- Bcl2 (PMID 20003127)
- Icam1 (PMID 15564938)

Isoflurane results in decreased phosphorylation of protein:
- Akt1, Igf1r, Mapk1, Mapk3, Rps6 (PMID 25597859)
- Nfe2l2 (PMID 36027947)

Isoflurane affects the expression of protein:
- Bad, Bcl2l1 (PMID 25597859)
- Bcl2 (PMID 29289695)

Isoflurane results in increased activity of protein:
- Ache (PMID 28084090)
- Casp3 (PMID 36000339)

Isoflurane results in increased phosphorylation of protein:
- Akt1 (PMID 16249675)
- Ptk2 (PMID 15194624)

Isoflurane results in decreased activity of protein:
- Chat (PMID 28084090)
- Mpo (PMID 15564938)

Isoflurane affects the localization of protein:
- Nfkb1, Rela (PMID 18708911)

Isoflurane results in increased cleavage of protein:
- Casp3 (PMID 25597859)

Isoflurane results in increased expression of protein modified form:
- Casp3 (PMID 29289695)

Interactions in context:
- rhodioloside inhibits the reaction [Isoflurane results in increased activity of ACHE protein] (PMID 28084090)
- calpain inhibitor III inhibits the reaction [Isoflurane results in increased cleavage of and affects the localization of AIFM1 protein] (PMID 29289695)
- Isoflurane results in increased cleavage of and affects the localization of AIFM1 protein (PMID 29289695)
- pyrazolanthrone inhibits the reaction [Isoflurane results in increased cleavage of and affects the localization of AIFM1 protein] (PMID 29289695)
- 2-(4-morpholinyl)-8-phenyl-4H-1-benzopyran-4-one inhibits the reaction [IGF1 protein inhibits the reaction [Isoflurane results in decreased phosphorylation of AKT1 protein]] (PMID 25597859)
- IGF1 protein inhibits the reaction [Isoflurane results in decreased phosphorylation of AKT1 protein] (PMID 25597859)
- MK 2206 inhibits the reaction [IGF1 protein inhibits the reaction [Isoflurane results in decreased phosphorylation of AKT1 protein]] (PMID 25597859)
- Sirolimus inhibits the reaction [IGF1 protein inhibits the reaction [Isoflurane results in decreased phosphorylation of AKT1 protein]] (PMID 25597859)
- U 0126 inhibits the reaction [IGF1 protein inhibits the reaction [Isoflurane results in decreased phosphorylation of AKT1 protein]] (PMID 25597859)
- pyrazolanthrone inhibits the reaction [Isoflurane results in increased expression of BAX protein] (PMID 29289695)
- [Antagomirs results in decreased expression of MIR140 mRNA] inhibits the reaction [Isoflurane results in decreased expression of BCL2 protein] (PMID 32062618)
- Dexmedetomidine inhibits the reaction [Isoflurane results in decreased expression of BCL2 protein] (PMID 20003127)
- Isoflurane inhibits the reaction [Hydrogen Peroxide results in decreased expression of BCL2 protein] (PMID 16249675)
- Isoflurane promotes the reaction [Oxygen deficiency results in increased expression of BCL2 protein] (PMID 16249675)
- CACNA1I protein affects the susceptibility to Isoflurane (PMID 15644869)
- calpain inhibitor III inhibits the reaction [Isoflurane results in increased expression of CAPN1 protein] (PMID 29289695)
- pyrazolanthrone inhibits the reaction [Isoflurane results in increased expression of CAPN1 protein] (PMID 29289695)
- calpain inhibitor III inhibits the reaction [Isoflurane results in increased expression of CAPN2 protein] (PMID 29289695)
- CAPN2 protein affects the reaction [Isoflurane results in decreased expression of EPB41L1 protein] (PMID 31672664)
- CAPN2 protein affects the reaction [Isoflurane results in decreased expression of SLC12A5 protein] (PMID 31672664)
- ifenprodil inhibits the reaction [Isoflurane results in increased expression of CAPN2 protein] (PMID 31672664)
- pyrazolanthrone inhibits the reaction [Isoflurane results in increased expression of CAPN2 protein] (PMID 29289695)
- [Antagomirs results in decreased expression of MIR140 mRNA] inhibits the reaction [Isoflurane results in increased expression of CASP3 protein modified form] (PMID 32062618)
- Dexmedetomidine inhibits the reaction [Isoflurane results in increased expression of CASP3 protein] (PMID 19352168, 20003127)
- IGF1 protein inhibits the reaction [Isoflurane results in increased cleavage of CASP3 protein] (PMID 25597859)
- Isoflurane inhibits the reaction [Hydrogen Peroxide results in increased activity of CASP3 protein] (PMID 16249675)
- MIR186 inhibits the reaction [OIP5-AS1 inhibits the reaction [Isoflurane results in increased activity of CASP3 protein]] (PMID 36000339)
- OIP5-AS1 inhibits the reaction [Isoflurane results in increased activity of CASP3 protein] (PMID 36000339)
- PF-4708671 promotes the reaction [Isoflurane results in increased cleavage of CASP3 protein] (PMID 25597859)
- pyrazolanthrone inhibits the reaction [Isoflurane results in increased expression of CASP3 protein modified form] (PMID 29289695)
- Isoflurane inhibits the reaction [Hydrogen Peroxide results in increased activity of CASP7 protein] (PMID 16249675)
- rhodioloside inhibits the reaction [Isoflurane results in decreased activity of CHAT protein] (PMID 28084090)
- CRNDE affects the reaction [Isoflurane results in decreased expression of MIR212 mRNA] (PMID 36263453)
- CRNDE affects the reaction [Isoflurane results in increased expression of IL1B protein] (PMID 36263453)
- CRNDE affects the reaction [Isoflurane results in increased expression of IL6 protein] (PMID 36263453)
- CRNDE affects the reaction [Isoflurane results in increased expression of TNF protein] (PMID 36263453)
- IGF1 protein inhibits the reaction [Isoflurane results in decreased expression of DLG4 protein] (PMID 25597859)
- PF-4708671 promotes the reaction [Isoflurane results in decreased expression of DLG4 protein] (PMID 25597859)
- ifenprodil inhibits the reaction [Isoflurane results in decreased expression of EPB41L1 protein] (PMID 31672664)
- 2-(2-amino-3-methoxyphenyl)-4H-1-benzopyran-4-one inhibits the reaction [Dexmedetomidine inhibits the reaction [Isoflurane results in decreased expression of and results in decreased activity of HMOX1 protein]] (PMID 36027947)
- 2-(2-amino-3-methoxyphenyl)-4H-1-benzopyran-4-one inhibits the reaction [Dexmedetomidine inhibits the reaction [Isoflurane results in decreased expression of HMOX1 mRNA]] (PMID 36027947)
- 2-(2-amino-3-methoxyphenyl)-4H-1-benzopyran-4-one inhibits the reaction [Dexmedetomidine inhibits the reaction [Isoflurane results in decreased expression of HMOX1 protein]] (PMID 36027947)
- Dexmedetomidine inhibits the reaction [Isoflurane results in decreased expression of and results in decreased activity of HMOX1 protein] (PMID 36027947)
- Dexmedetomidine inhibits the reaction [Isoflurane results in decreased expression of HMOX1 mRNA] (PMID 36027947)
- Isoflurane results in decreased expression of and results in decreased activity of HMOX1 protein (PMID 36027947)
- [IGF1 protein co-treated with U 0126] promotes the reaction [Isoflurane results in decreased phosphorylation of MAPK1 protein] (PMID 25597859)
- IGF1 protein inhibits the reaction [Isoflurane results in decreased phosphorylation of RPS6 protein] (PMID 25597859)
- Sirolimus inhibits the reaction [[IGF1 protein co-treated with U 0126] promotes the reaction [Isoflurane results in decreased phosphorylation of MAPK1 protein]] (PMID 25597859)
- MEG3 mRNA affects the reaction [Isoflurane results in increased expression of IL1B protein] (PMID 35164634)
- MIR186 inhibits the reaction [OIP5-AS1 inhibits the reaction [Isoflurane results in increased expression of IL1B protein]] (PMID 36000339)
- MIR204 affects the reaction [Isoflurane results in increased expression of IL1B protein] (PMID 33878909)
- MIR7-1 mRNA affects the reaction [MEG3 mRNA affects the reaction [Isoflurane results in increased expression of IL1B protein]] (PMID 35164634)
- OIP5-AS1 inhibits the reaction [Isoflurane results in increased expression of IL1B protein] (PMID 36000339)
- rhodioloside inhibits the reaction [Isoflurane results in increased expression of IL1B protein] (PMID 28084090)
- MEG3 mRNA affects the reaction [Isoflurane results in increased expression of IL6 protein] (PMID 35164634)
- MIR186 inhibits the reaction [OIP5-AS1 inhibits the reaction [Isoflurane results in increased expression of IL6 protein]] (PMID 36000339)
- MIR204 affects the reaction [Isoflurane results in increased expression of IL6 protein] (PMID 33878909)
- MIR7-1 mRNA affects the reaction [MEG3 mRNA affects the reaction [Isoflurane results in increased expression of IL6 protein]] (PMID 35164634)
- OIP5-AS1 inhibits the reaction [Isoflurane results in increased expression of IL6 protein] (PMID 36000339)
- 2-(2-amino-3-methoxyphenyl)-4H-1-benzopyran-4-one inhibits the reaction [Dexmedetomidine inhibits the reaction [Isoflurane results in decreased phosphorylation of MAPK1 protein]] (PMID 36027947)
- 2-(2-amino-3-methoxyphenyl)-4H-1-benzopyran-4-one promotes the reaction [Dexmedetomidine inhibits the reaction [Isoflurane results in decreased phosphorylation of MAPK1 protein]] (PMID 36027947)
- Dexmedetomidine inhibits the reaction [Isoflurane results in decreased phosphorylation of MAPK1 protein] (PMID 36027947)
- MEG3 mRNA affects the reaction [Isoflurane results in decreased expression of MIR7-1 mRNA] (PMID 35164634)
- MEG3 mRNA affects the reaction [Isoflurane results in increased expression of TNF protein] (PMID 35164634)
- MIR7-1 mRNA affects the reaction [MEG3 mRNA affects the reaction [Isoflurane results in increased expression of TNF protein]] (PMID 35164634)
- [Antagomirs results in decreased expression of MIR140 mRNA] inhibits the reaction [Isoflurane results in increased expression of MIR140 mRNA] (PMID 32062618)
- MIR186 inhibits the reaction [OIP5-AS1 inhibits the reaction [Isoflurane results in increased expression of TNF protein]] (PMID 36000339)
- OIP5-AS1 inhibits the reaction [Isoflurane results in increased expression of MIR186 mRNA] (PMID 36000339)
- MIR204 affects the reaction [Isoflurane results in increased expression of TNF protein] (PMID 33878909)
- 2-(2-amino-3-methoxyphenyl)-4H-1-benzopyran-4-one inhibits the reaction [Dexmedetomidine inhibits the reaction [Isoflurane results in decreased expression of NFE2L2 mRNA]] (PMID 36027947)
- 2-(2-amino-3-methoxyphenyl)-4H-1-benzopyran-4-one inhibits the reaction [Dexmedetomidine inhibits the reaction [Isoflurane results in decreased expression of NFE2L2 protein]] (PMID 36027947)
- 2-(2-amino-3-methoxyphenyl)-4H-1-benzopyran-4-one inhibits the reaction [Dexmedetomidine inhibits the reaction [Isoflurane results in decreased phosphorylation of NFE2L2 protein]] (PMID 36027947)
- Dexmedetomidine inhibits the reaction [Isoflurane results in decreased expression of NFE2L2 mRNA] (PMID 36027947)
- Dexmedetomidine inhibits the reaction [Isoflurane results in decreased expression of NFE2L2 protein] (PMID 36027947)
- Dexmedetomidine inhibits the reaction [Isoflurane results in decreased phosphorylation of NFE2L2 protein] (PMID 36027947)
- Ditiocarb inhibits the reaction [Isoflurane affects the localization of NFKB1 protein] (PMID 18708911)
- Ditiocarb inhibits the reaction [Isoflurane results in increased expression of NOS2 protein] (PMID 18708911)
- S-methylisothiopseudouronium inhibits the reaction [Isoflurane results in increased expression of NOS2 protein] (PMID 18708911)
- OIP5-AS1 inhibits the reaction [Isoflurane results in increased expression of TNF protein] (PMID 36000339)
- PSEN1 gene SNP affects the susceptibility to Isoflurane (PMID 18227305)
- Metoprolol inhibits the reaction [Isoflurane results in increased expression of PTGS2 mRNA] (PMID 21615343)
- bisindolylmaleimide I inhibits the reaction [Isoflurane results in increased phosphorylation of PTK2 protein] (PMID 15194624)
- bisindolylmaleimide IX inhibits the reaction [Isoflurane results in increased phosphorylation of PTK2 protein] (PMID 15194624)
- chelerythrine inhibits the reaction [Isoflurane results in increased phosphorylation of PTK2 protein] (PMID 15194624)
- Isoflurane affects the reaction [[Oxygen deficiency co-treated with Glucose deficiency] results in decreased phosphorylation of PTK2 protein] (PMID 15194624)
- Ditiocarb inhibits the reaction [Isoflurane affects the localization of RELA protein] (PMID 18708911)
- ifenprodil inhibits the reaction [Isoflurane results in decreased expression of SLC12A5 protein] (PMID 31672664)
- Isoflurane promotes the reaction [Streptozocin results in decreased expression of SNX12 protein] (PMID 32062618)
- 2-(2-amino-3-methoxyphenyl)-4H-1-benzopyran-4-one inhibits the reaction [Dexmedetomidine inhibits the reaction [Isoflurane results in decreased expression of SOD1 protein]] (PMID 36027947)
- Dexmedetomidine inhibits the reaction [Isoflurane results in decreased expression of SOD1 protein] (PMID 36027947)
- 5-hydroxydecanoic acid inhibits the reaction [Isoflurane results in decreased expression of and results in decreased activity of SOD2 protein] (PMID 17693941)
- Isoflurane results in decreased expression of and results in decreased activity of SOD2 protein (PMID 17693941)
- tempol inhibits the reaction [Isoflurane results in decreased expression of and results in decreased activity of SOD2 protein] (PMID 17693941)
- rhodioloside inhibits the reaction [Isoflurane results in increased expression of TNF protein] (PMID 28084090)

Effects on cell and tissue processes:
- Isoflurane affects acetylcholine metabolic process, in Hippocampus (PMID 28084090)
- [Isoflurane affects acetylcholine metabolic process] which results in decreased abundance of Acetylcholine, in Hippocampus (PMID 28084090)
- rhodioloside inhibits the reaction [[Isoflurane affects acetylcholine metabolic process] which results in decreased abundance of Acetylcholine], in Hippocampus (PMID 28084090)
- Dexmedetomidine inhibits the reaction [Isoflurane results in increased apoptotic process], in Cerebral Cortex, Neurons (PMID 20003127)
- ethyl 2-amino-6-bromo-4-(1-cyano-2-ethoxy-2-oxoethyl)-4H-chromene-3-carboxylate inhibits the reaction [Isoflurane inhibits the reaction [Oxygen deficiency results in increased apoptotic process]], in Myocytes, Cardiac (PMID 16249675)
- IGF1 protein inhibits the reaction [Isoflurane results in increased apoptotic process], in Embryonic Structures, Hippocampus, Cells, Cultured (PMID 25597859)
- Isoflurane inhibits the reaction [Hydrogen Peroxide results in increased apoptotic process], in Myocytes, Cardiac (PMID 16249675)
- Isoflurane inhibits the reaction [Oxygen deficiency results in increased apoptotic process], in Myocytes, Cardiac (PMID 16249675)
- Isoflurane results in decreased apoptotic process, in Cerebral Cortex (PMID 14980940)
- Isoflurane results in decreased apoptotic process, in Hippocampus (PMID 16827187)
- Isoflurane results in increased apoptotic process, in Cerebral Cortex, Neurons (PMID 20003127)
- Isoflurane results in increased apoptotic process, in Embryonic Structures, Hippocampus, Cells, Cultured (PMID 25597859)
- Isoflurane results in increased apoptotic process, in Hippocampus, Neurons, Cells, Cultured (PMID 33586613)
- MIR191 mRNA affects the reaction [Isoflurane results in increased apoptotic process], in Hippocampus, Neurons, Cells, Cultured (PMID 33586613)
- PF-4708671 promotes the reaction [Isoflurane results in increased apoptotic process], in Embryonic Structures, Hippocampus, Cells, Cultured (PMID 25597859)
